# oxysterol-binding protein-related protein 9/10/11
KEGG ortholog K20465
Symbol: OSBPL9_10_11, ORP9_10_11

[Functional classification]
  KEGG Orthology (KO) > Brite Hierarchies > Protein families: genetic information processing > Membrane trafficking
  Membrane trafficking > Endoplasmic reticulum (ER) - Golgi transport > Others > Oxysterol-binding proteins

[Genes in model organisms]
  Homo sapiens (human): OSBPL9, OSBPL10, OSBPL11
  Mus musculus (house mouse): Osbpl9, Osbpl11, Osbpl10
  Drosophila melanogaster (fruit fly): CG1513
  Caenorhabditis elegans (nematode): obr-4
  Saccharomyces cerevisiae (budding yeast): HES1, KES1
  Rattus norvegicus (rat): Osbpl9, Osbpl11, Osbpl10
  Danio rerio (zebrafish): osbpl10b, osbpl10a, osbpl11, osbpl9
  Schizosaccharomyces pombe (fission yeast): osh41, osh42, oss1

[References]
  Liu X and Ridgway ND. Characterization of the sterol and phosphatidylinositol 4-phosphate binding properties of Golgi-associated OSBP-related protein 9 (ORP9). PLoS One 9:e108368 (2014) doi:10.1371/journal.pone.0108368
  Nissila E et al. ORP10, a cholesterol binding protein associated with microtubules, regulates apolipoprotein B-100 secretion. Biochim Biophys Acta 1821:1472-84 (2012) doi:10.1016/j.bbalip.2012.08.004
